Pathway figure: MicroRNAs mediated regulation of MAPK signaling pathways in chronic myeloid leukemia
Paper: MicroRNAs mediated regulation of MAPK signaling pathways in chronic myeloid leukemia. Chiranjib Chakraborty, et al. Oncotarget. 2016 Jul 5;7(27):42683-42697. PMC5173166, F1

Caption: . Schematic representation of MAPK protein cascade downstream of BCR-ABL transformed cells with miRNAs that target MAPK signaling pathway components.
